A KEGG ortholog group

Functional classification
- KEGG Orthology (KO) > Brite Hierarchies > Protein families: signaling and cellular processes > G protein-coupled receptors
- G protein-coupled receptors > Rhodopsin family > Others > Orphan GPCRs / unclassified GPCRs

This ortholog is G protein-coupled receptor 39.
KEGG ortholog K08412
Symbol: GPR39

Genes in model organisms
- Homo sapiens (human): GPR39
- Mus musculus (house mouse): Gpr39
- Rattus norvegicus (rat): Gpr39
- Danio rerio (zebrafish): gpr39

Cross-references
- TC: 9.A.14.1.15

References
- McKee KK et al. Cloning and characterization of two human G protein-coupled receptor genes (GPR38 and GPR39) related to the growth hormone secretagogue and neurotensin receptors. Genomics 46:426-34 (1997) PMID:9441746
